Precursor interleukin-1 alpha-membrane-bound receptor type 1 complex
Organism: Homo sapiens
Complex Portal accession: CPX-9169
Also called: IL1A-mIL1R1-IL1RAP complex; IL1A-IL1R1-IL1R3 complex; IL1A-IL1R1-IL1RAcP complex; IL1A-IL1RT1-IL1AP complex; IL1A-IL1Ralpha-IL1AP complex; IL1F1-IL1R1-IL1AP complex
Assembly: Heterotrimer

Complex formed on the binding of a pre-bound precursor form of interleukin-1 alpha (IL1A) and the membrane-bound form of its receptor, interleukin-1R1 (IL1R1) to its coreceptor, interleukin-1 receptor accessory protein (IL1RAP). A member of the IL1 family of cytokines, IL1A is closely related to interleukin-1 beta (IL1B, P01584) carrying out similar biological functions by binding to their shared receptor complex. Although both IL1A and IL1B function via the same IL1R1 to drive an inflammatory response, IL1A acts as an alarmin and is thought to focus its efforts on local inflammation while IL1B acts as a master regulator of systemic inflammation.

Properties: IL1A, the ligand component of this complex is a 12-stranded beta sheet structure arranged in 3 similar lobes around a central axis, with the loop between strands 4 and 5 thought to play a role in receptor binding. The receptor component of this complex, IL-1R1 is an 80 kDa transmembrane protein constituted of an ECD containing three Ig-like domains (D1, D2 and D3). The three Ig-like subdomains in the extracellular region of IL1R1 wrap around the 12-stranded beta-trefoil of IL1A, forming a composite binding interface for the recruitment of IL1RAP. The cytoplasmic TIR (Toll/IL1-resistance) domain of IL1R1 then initiates signalling via recruitment of MYD88 (Q99836) and activation of the NFKB pathway. A linker between D2/D3 is thought to have restricted flexibility in mIL1R1, suggesting the two forms of the IL1R1 play different roles in cytokine recruitment and signalling.

Gene Ontology: interleukin-1 receptor complex (GO:0045323); interleukin-1, type I, activating receptor activity (GO:0004909); positive regulation of canonical NF-kappaB signal transduction (GO:0043123); positive regulation of inflammatory response (GO:0050729); interleukin-1-mediated signaling pathway (GO:0070498); positive regulation of MAPK cascade (GO:0043410); DNA binding (GO:0003677)

Components:
- IL1A (Interleukin-1 alpha, UniProt P01583), 1 copy
- IL1R1 processed chain (Interleukin-1 receptor type 1, UniProt P14778-PRO_0000015435), 1 copy
- IL1RAP (Interleukin-1 receptor accessory protein, UniProt Q9NPH3), 1 copy

Evidence: biological system reconstruction evidence based on paralogy evidence used in manual assertion (ECO:0005546)
References: PMID 33391283, PMID 27264686, PMID 23847621, PMID 26656658, PMID 29247991, PMID 33482337